2-(phosphinatomethylidene)butanedioate (cpd33792) in ModelSEED biochemistry

formula C5H4O6P, charge -3, mass 191.057; SMILES O=C([O-])C/C(=C/[PH](=O)[O-])C(=O)[O-]; InChIKey UMYBWZRTMKDYRF-IHWYPQMZSA-K

Synonyms: (2Z)-2-{[oxido(oxo)-lambda(5)-phosphanyl]methylidene}butanedioate; 2-(phosphinatomethylidene)butanedioate(3-)

MetaCyc CPD-18932; ChEBI 131651

Formed in:
- 2-Phosphinomethylmalate <=> H2O + 2-(phosphinatomethylidene)butanedioate (rxn43931)
Consumed in:
- H2O + 2-(phosphinatomethylidene)butanedioate <=> phosphinomethylisomalate (rxn41711)